Pathway figure: Autophagy controls programmed death-ligand 1 expression on cancer cells (Review)
Paper: Autophagy controls programmed death-ligand 1 expression on cancer cells (Review). Lijuan Gao, et al. Biomed Rep. 2021 Oct;15(4):84. PMC8411486, F1
Text mining of the figure suggests these Homo sapiens genes: HDAC4, HDAC6, HDAC1, HDAC3, GTF2H1, SQSTM1, KHDRBS1, NUP62, DCTN4, CD274, NFKB1, HDAC9, HDAC2, HDAC8, HDAC5, HDAC7, HDAC10, SIRT1, SIRT2, SIRT3, SIRT4, SIRT5, SIRT6, SIRT7, HDAC11, MIR145

Caption: Mechanism of autophagy control. Autophagy controls PD-L1 expression via the histone deacetylases, p62/sequestosome-1/NF-κB pathway, STAT3 phosphorylation, ATG7/autophagy/FOXO3A/miR-145 axis and autophagy flux in cancer cells. PD-1, programmed death-1; miRNA/miR, microRNA; PD-L1, programmed death ligand-1; p, phosphorylated; HDAC, histone deacetylase.
